Curated chemical-gene interactions, Comparative Toxicogenomics Database
Organism: Cricetulus griseus

The compound results in increased phosphorylation of protein:
- AKT1, MAPK1, MAPK3 (PMID 19946718)

The compound affects the localization of protein:
- MTF1 (PMID 21883094)

Compound: Zinc Sulfate (MeSH D019287)
